LPS lipid A biosynthesis in Rickettsia rickettsii (strain Iowa)

Class: Bacterial outer membrane biogenesis

Member: UDP-3-O-acylglucosamine N-acyltransferase, gene lpxD (RrIowa_0009), UniProt B0BVR5, EC 2.3.1.191
  a UDP-3-O-[(3R)-3-hydroxyacyl]-alpha-D-glucosamine + a (3R)-hydroxyacyl-[ACP] = a UDP-2-N,3-O-bis[(3R)-3-hydroxyacyl]-alpha-D-glucosamine + holo-[ACP] + H(+) [RHEA:53836]
  Evidence for the pathway: by sequence model
